Relations of Homo sapiens 2-phenylethanaminium in Recon X, through Pathway Commons
These relations were computed from reaction records, so a cited paper may support only one of the underlying steps.

2-phenylethanaminium is produced from L-phenylalanine.
2-phenylethanaminium is used to produce ammonium [PMID 8920635, 9653080, 10389141, 15035803]; hydrogen peroxide [PMID 8920635, 9653080, 10389141, 15035803]; phenylacetaldehyde [PMID 8920635, 9653080, 10389141, 15035803].